APLNR
Organism: Homo sapiens
Protein name: Apelin receptor

Ligands in cell-cell communication lists:
- APLN (Apelin): listed by Baccin 2019 (via LIANA), CellChatDB (via LIANA), CellChatDB v2, CellPhoneDB (via LIANA), CellPhoneDB v5, CellTalkDB, ConnectomeDB2025, EMBRACE (via LIANA), Guide to Pharmacology (via LIANA), HPMR (via LIANA), ICELLNET v2, LIANA consensus, LRdb, NicheNet v1, NicheNet v2, OmniPath ligrecextra, Pavlicev 2017, Qiao 2014, Ramilowski 2015, connectomeDB2020, iTALK; APELIN signalling; secreted signaling; KEGG: hsa04371; Signaling by Apelin; ligand-receptor; GPCR; secreted ligand; literature supported; stimulation; PMID 10617103, 9792798, 12603839, 15341513, 10777510, 12939143, 11336787, 10802050, 38428423, 16189514
- APELA (Apelin receptor early endogenous ligand): listed by CellChatDB (via LIANA), CellChatDB v2, CellPhoneDB (via LIANA), CellPhoneDB v5, CellTalkDB, Cellinker (via LIANA), ConnectomeDB2025, Guide to Pharmacology (via LIANA), ICELLNET v2, LIANA consensus, NicheNet v2, OmniPath ligrecextra, connectomeDB2020; APJ signalling; secreted signaling; Signaling by Apelin; ligand-receptor; GPCR; secreted ligand; stimulation; PMID 25995451, 24316148, 28137936, 28663440, 25639753, 26611206, 35817871, 29357134, 29079036
- (-)-Morphine: listed by MetaLinksDB; metabolite binding; score 382
- 2-Arachidonyl Glycerol ether: listed by MetaLinksDB; metabolite binding; score 205
- AGT (Angiotensinogen): listed by NicheNet v1; predicted
- ANXA1 (Annexin A1): listed by NicheNet v1; predicted
- APP (Amyloid-beta precursor protein): listed by NicheNet v1; predicted
- Acetaldehyde: listed by MetaLinksDB; metabolite binding; score 397
- Acetylcholine: listed by MetaLinksDB; metabolite activation; score 921
- Adenosine: listed by MetaLinksDB; metabolite binding; score 928
- Alfentanil: listed by MetaLinksDB; metabolite binding; score 273
- Amitriptyline: listed by MetaLinksDB; metabolite binding; score 286
- Amoxapine: listed by MetaLinksDB; metabolite binding; score 214
- Amphetamine: listed by MetaLinksDB; metabolite binding; score 275
- Anandamide: listed by MetaLinksDB; metabolite binding; score 211
- C3 (Complement C3): listed by NicheNet v1; predicted
- C5 (Complement C5): listed by NicheNet v1; predicted
- CCL19 (C-C motif chemokine 19): listed by NicheNet v1; predicted
- CCL20 (C-C motif chemokine 20): listed by NicheNet v1; predicted
- CCL21 (C-C motif chemokine 21): listed by NicheNet v1; predicted
- CCL25 (C-C motif chemokine 25): listed by NicheNet v1; predicted
- CCL27 (C-C motif chemokine 27): listed by NicheNet v1; predicted
- CCL28 (C-C motif chemokine 28): listed by NicheNet v1; predicted
- CCL5 (C-C motif chemokine 5): listed by NicheNet v1; predicted
- CORT (Cortistatin): listed by NicheNet v1; predicted
- CXCL10 (C-X-C motif chemokine 10): listed by NicheNet v1; predicted
- CXCL11 (C-X-C motif chemokine 11): listed by NicheNet v1; predicted
- CXCL12 (Stromal cell-derived factor 1): listed by NicheNet v1; predicted
- CXCL13 (C-X-C motif chemokine 13): listed by NicheNet v1; predicted
- CXCL16 (C-X-C motif chemokine 16): listed by NicheNet v1; predicted
- CXCL2 (C-X-C motif chemokine 2): listed by NicheNet v1; predicted
- CXCL3 (C-X-C motif chemokine 3): listed by NicheNet v1; predicted
- CXCL5 (C-X-C motif chemokine 5): listed by NicheNet v1; predicted
- CXCL6 (C-X-C motif chemokine 6): listed by NicheNet v1; predicted
- CXCL9 (C-X-C motif chemokine 9): listed by NicheNet v1; predicted
- Carvedilol: listed by MetaLinksDB; metabolite binding; score 274
- Chlorpromazine: listed by MetaLinksDB; metabolite binding; score 267
- Ciprofloxacin: listed by MetaLinksDB; metabolite binding; score 282
- Clenbuterol: listed by MetaLinksDB; metabolite binding; score 276
- Cyclohexylamine: listed by MetaLinksDB; metabolite binding; score 307
- D-Mannose: listed by MetaLinksDB; metabolite binding; score 322
- Desipramine: listed by MetaLinksDB; metabolite binding; score 280
- Dopamine: listed by MetaLinksDB; metabolite binding; score 925
- GAL (Galanin peptides): listed by NicheNet v1; predicted
- GFAP (Glial fibrillary acidic protein): listed by Cellinker (via LIANA)
- Glycine: listed by MetaLinksDB; metabolite binding; score 349
- HEBP1 (Heme-binding protein 1): listed by NicheNet v1; predicted
- Histamine: listed by MetaLinksDB; metabolite binding; score 935; metabolite activation
- INSL5 (Insulin-like peptide INSL5): listed by NicheNet v1; predicted
- KNG1 (Kininogen-1): listed by NicheNet v1; predicted
- MG(0:0/20:4(5Z,8Z,11Z,14Z)/0:0): listed by MetaLinksDB; metabolite binding; score 910
- NMS (Neuromedin-S): listed by NicheNet v1; predicted
- NMU (Neuromedin-U): listed by NicheNet v1; predicted
- NPB (Neuropeptide B): listed by NicheNet v1; predicted
- NPW (Neuropeptide W): listed by NicheNet v1; predicted
- NPY (Pro-neuropeptide Y): listed by NicheNet v1; predicted
- Norepinephrine: listed by MetaLinksDB; metabolite binding; score 922
- Nortriptyline: listed by MetaLinksDB; metabolite binding; score 286
- Oxymetazoline: listed by MetaLinksDB; metabolite binding; score 270
- PA(16:0/16:0): listed by MetaLinksDB; metabolite binding; score 322
- PDYN (Proenkephalin-B): listed by NicheNet v1; predicted
- PE(16:0/16:0): listed by MetaLinksDB; metabolite binding; score 322
- PENK (Proenkephalin-A): listed by NicheNet v1; predicted
- PF4 (Platelet factor 4): listed by NicheNet v1; predicted
- PMCH (Pro-MCH): listed by NicheNet v1; predicted
- PNOC (Prepronociceptin): listed by NicheNet v1; predicted
- POMC (Pro-opiomelanocortin): listed by NicheNet v1; predicted
- PPBP (Platelet basic protein): listed by NicheNet v1; predicted
- PPY (Pancreatic polypeptide prohormone): listed by NicheNet v1; predicted
- PYY (Peptide YY): listed by NicheNet v1; predicted
- Palmitic acid: listed by MetaLinksDB; metabolite binding; score 467; metabolite activation
- Polyoxyethylene 40 monostearate: listed by MetaLinksDB; metabolite binding; score 287
- Prazosin: listed by MetaLinksDB; metabolite binding; score 366
- Prostaglandin E1: listed by MetaLinksDB; metabolite binding; score 271
- Prostaglandin E2: listed by MetaLinksDB; metabolite binding; score 928
- RLN3 (Relaxin-3): listed by NicheNet v1; predicted
- Retinal: listed by MetaLinksDB; metabolite binding; score 322
- SAA1 (Serum amyloid A-1 protein): listed by NicheNet v1; predicted
- SST (Somatostatin): listed by NicheNet v1; predicted
- Serotonin: listed by MetaLinksDB; metabolite binding; score 928
- Tamsulosin: listed by MetaLinksDB; metabolite binding; score 325
- Thioproperazine: listed by MetaLinksDB; metabolite binding; score 275
- Thymidine: listed by MetaLinksDB; metabolite binding; score 205
- Trazodone: listed by MetaLinksDB; metabolite binding; score 209
- Trehalose: listed by MetaLinksDB; metabolite binding; score 322
- Valsartan: listed by MetaLinksDB; metabolite binding; score 417; metabolite activation
- beta-Ionone: listed by MetaLinksDB; metabolite binding; score 322